Equation: aceneuramate = aldehydo-N-acetyl-D-mannosamine + pyruvate
Left side:
- aceneuramate: CHEBI:173083; formula C11H18NO9, charge -1; SMILES CC(=O)N[C@@H]([C@@H](O)[C@H](O)[C@H](O)CO)[C@@H](O)CC(=O)C(=O)[O-]
Right side:
- aldehydo-N-acetyl-D-mannosamine: CHEBI:17122; formula C8H15NO6, charge 0; SMILES CC(=O)N[C@H](C=O)[C@@H](O)[C@H](O)[C@H](O)CO
- pyruvate: CHEBI:15361; formula C3H3O3, charge -1; SMILES CC(=O)C(=O)[O-]
Reaction SMILES (left to right): CC(=O)N[C@@H]([C@@H](O)[C@H](O)[C@H](O)CO)[C@@H](O)CC(=O)C(=O)[O-]>>CC(=O)N[C@H](C=O)[C@@H](O)[C@H](O)[C@H](O)CO.CC(=O)C(=O)[O-]
Status: approved, chemically balanced.

Enzymes curated in Swiss-Prot (85 proteins, 83 organisms):
- Clostridium perfringens (strain 13 / Type A): nanA (Q9S4K9; experimental; PMID:10419949, PMID:11432751, PMID:9511987)
- Escherichia coli (strain K12): nanA (P0A6L4; experimental; PMID:12711733, PMID:1646603, PMID:24521460, PMID:33895133)
- Fusobacterium nucleatum subsp. nucleatum (strain ATCC 25586 / DSM 15643 / BCRC 10681 / CIP 101130 / JCM 8532 / KCTC 2640 / LMG 13131 / VPI 4355): nanA (Q8RDN6; experimental; PMID:30387778)
- Haemophilus influenzae (strain ATCC 51907 / DSM 11121 / KW20 / Rd): nanA (P44539; experimental; PMID:9535696)
- Homo sapiens (Human): NPL (Q9BXD5; experimental; PMID:33895133)
- Lactiplantibacillus plantarum (strain ATCC BAA-793 / NCIMB 8826 / WCFS1) (Lactobacillus plantarum): nanA (P59407; experimental; PMID:21317263)
- Mediterraneibacter gnavus (strain ATCC 29149 / DSM 114966 / JCM 6515 / VPI C7-9) (Ruminococcus gnavus): nanA (A7B555; experimental; PMID:31636419)
- Mus musculus (Mouse): Npl (Q9DCJ9; experimental; PMID:22692205)
- Staphylococcus aureus (strain MRSA252): nanA (Q6GK01; experimental; PMID:23519810)
- Staphylococcus aureus (strain NCTC 8325 / PS 47): nanA (Q2G160; experimental; PMID:23418011, PMID:27943302)
- Sus scrofa (Pig): NPL (Q9BEC7; experimental; PMID:11737202)
- Actinobacillus pleuropneumoniae serotype 3 (strain JL03): nanA (B0BSI2; by sequence model)
- Actinobacillus pleuropneumoniae serotype 5b (strain L20): nanA (A3N352; by sequence model)
- Actinobacillus pleuropneumoniae serotype 7 (strain AP76): nanA (B3GZ05; by sequence model)
- Bos taurus (Bovine): NPL (Q29RY9; by similarity)
- Citrobacter koseri (strain ATCC BAA-895 / CDC 4225-83 / SGSC4696): nanA (A8AQB6; by sequence model)
- Clostridium perfringens (strain ATCC 13124 / DSM 756 / JCM 1290 / NCIMB 6125 / NCTC 8237 / Type A): nanA (Q0TUP8; by sequence model)
- Clostridium perfringens (strain SM101 / Type A): nanA (Q0SWI8; by sequence model)
- Danio rerio (Zebrafish) (Brachydanio rerio): npl (Q6NYR8; by similarity)
- Enterobacter sp. (strain 638): nanA (A4WF38; by sequence model)
- Escherichia coli (strain 55989 / EAEC): nanA (B7LHT3; by sequence model)
- Escherichia coli (strain ATCC 8739 / DSM 1576 / NBRC 3972 / NCIMB 8545 / WDCM 00012 / Crooks): nanA (B1IQQ4; by sequence model)
- Escherichia coli (strain K12 / DH10B): nanA (B1XHJ8; by sequence model)
- Escherichia coli (strain K12 / MC4100 / BW2952): nanA (C4ZSW3; by sequence model)
- Escherichia coli (strain SE11): nanA (B6I1U3; by sequence model)
- Escherichia coli (strain SMS-3-5 / SECEC): nanA (B1LGJ0; by sequence model)
- Escherichia coli (strain UTI89 / UPEC): nanA (Q1R6B5; by sequence model)
- Escherichia coli O127:H6 (strain E2348/69 / EPEC): nanA (B7UJV8; by sequence model)
- Escherichia coli O139:H28 (strain E24377A / ETEC): nanA (A7ZSB8; by sequence model)
- Escherichia coli O157:H7: nanA (P0A6L5; by sequence model)
- Escherichia coli O157:H7 (strain EC4115 / EHEC): nanA (B5YSV2; by sequence model)
- Escherichia coli O1:K1 / APEC: nanA (A1AGB9; by sequence model)
- Escherichia coli O45:K1 (strain S88 / ExPEC): nanA (B7MBY7; by sequence model)
- Escherichia coli O6:H1 (strain CFT073 / ATCC 700928 / UPEC): nanA1 (Q8FD58; by sequence model); nanA2 (Q8FDU7; by sequence model)
- Escherichia coli O6:K15:H31 (strain 536 / UPEC): nanA (Q0TCP1; by sequence model)
- Escherichia coli O7:K1 (strain IAI39 / ExPEC): nanA (B7NKT6; by sequence model)
- Escherichia coli O8 (strain IAI1): nanA (B7M0T7; by sequence model)
- Escherichia coli O9:H4 (strain HS): nanA (A8A535; by sequence model)
- Escherichia fergusonii (strain ATCC 35469 / DSM 13698 / CCUG 18766 / IAM 14443 / JCM 21226 / LMG 7866 / NBRC 102419 / NCTC 12128 / CDC 0568-73): nanA (B7LRJ3; by sequence model)
- Gallus gallus (Chicken): NPL (Q5ZKD4; by similarity)
- Histophilus somni (strain 129Pt) (Haemophilus somnus): nanA (Q0I2T8; by sequence model)
- Histophilus somni (strain 2336) (Haemophilus somnus): nanA (B0UTI7; by sequence model)
- Pasteurella multocida (strain Pm70): nanA (Q9CKB0; by sequence model)
- Pongo abelii (Sumatran orangutan) (Pongo pygmaeus abelii): NPL (Q5RDY1; by similarity)
- Rattus norvegicus (Rat): Npl (Q66H59; by similarity)
- Rhizobium meliloti (strain 1021) (Ensifer meliloti) (Sinorhizobium meliloti): nanA (Q92WP0; by sequence model)
- Salmonella agona (strain SL483): nanA (B5F7J9; by sequence model)
- Salmonella arizonae (strain ATCC BAA-731 / CDC346-86 / RSK2980): nanA (A9MNY6; by sequence model)
- Salmonella choleraesuis (strain SC-B67): nanA (Q57JC9; by sequence model)
- Salmonella dublin (strain CT_02021853): nanA (B5FIR8; by sequence model)
- Salmonella enteritidis PT4 (strain P125109): nanA (B5R0L2; by sequence model)
- Salmonella gallinarum (strain 287/91 / NCTC 13346): nanA (B5RET7; by sequence model)
- Salmonella heidelberg (strain SL476): nanA (B4TJR3; by sequence model)
- Salmonella newport (strain SL254): nanA (B4T750; by sequence model)
- Salmonella paratyphi A (strain AKU_12601): nanA (B5BGP5; by sequence model)
- Salmonella paratyphi A (strain ATCC 9150 / SARB42): nanA (Q5PLE9; by sequence model)
- Salmonella paratyphi B (strain ATCC BAA-1250 / SPB7): nanA (A9N833; by sequence model)
- Salmonella paratyphi C (strain RKS4594): nanA (C0PZN4; by sequence model)
- Salmonella schwarzengrund (strain CVM19633): nanA (B4TWJ0; by sequence model)
- Salmonella typhi: nanA (Q8Z3F0; by sequence model)
- Salmonella typhimurium (strain LT2 / SGSC1412 / ATCC 700720): nanA (Q8ZLQ6; by sequence model)
- Shigella boydii serotype 18 (strain CDC 3083-94 / BS512): nanA (B2U1V9; by sequence model)
- Shigella boydii serotype 4 (strain Sb227): nanA (Q31W94; by sequence model)
- Shigella dysenteriae serotype 1 (strain Sd197): nanA (Q32BB4; by sequence model)
- Shigella flexneri: nanA (P0A6L6; by sequence model)
- Shigella flexneri serotype 5b (strain 8401): nanA (Q0T065; by sequence model)
- Shigella sonnei (strain Ss046): nanA (Q3YX23; by sequence model)
- Staphylococcus aureus (strain COL): nanA (Q5HJ53; by sequence model)
- Staphylococcus aureus (strain JH1): nanA (A6TY99; by sequence model)
- Staphylococcus aureus (strain JH9): nanA (A5IPI2; by sequence model)
- Staphylococcus aureus (strain MSSA476): nanA (Q6GCF6; by sequence model)
- Staphylococcus aureus (strain MW2): nanA (Q8NYC7; by sequence model)
- Staphylococcus aureus (strain Mu3 / ATCC 700698): nanA (A7WXZ2; by sequence model)
- Staphylococcus aureus (strain Mu50 / ATCC 700699): nanA (P63949; by sequence model)
- Staphylococcus aureus (strain N315): nanA (P99123; by sequence model)
- Staphylococcus aureus (strain Newman): nanA (A6QDU7; by sequence model)
- Staphylococcus aureus (strain USA300 / TCH1516): nanA (A8YZD9; by sequence model)
- Staphylococcus aureus (strain USA300): nanA (Q2FJU9; by sequence model)
- Staphylococcus aureus (strain bovine RF122 / ET3-1): nanA (Q2YVB1; by sequence model)
- Staphylococcus carnosus (strain TM300): nanA (B9DIJ2; by sequence model)
- Staphylococcus haemolyticus (strain JCSC1435): nanA (Q4L9T4; by sequence model)
- Xenopus laevis (African clawed frog): npl-a (Q3B8E8); npl-b (Q5XGL8)
- Xenopus tropicalis (Western clawed frog) (Silurana tropicalis): npl (Q5M905; by similarity)

Literature: PMID:6301475, PMID:33895133, PMID:6762816, PMID:13811398, PMID:2539841

Enzyme classification: EC 4.1.3.3, N-acetylneuraminate lyase
Gene Ontology function: GO:0008747 N-acetylneuraminate lyase activity
Cross-references: EcoCyc RXN0-7390; MetaCyc RXN0-7390; KEGG R01811
Rhea entry RHEA:23296.
